Enzyme: caspase-5
EC 3.4.22.58
Class: Hydrolases > Acting on peptide bonds (peptidases) > Cysteine endopeptidases
Also called: ICErel-III; Ich-3; ICH-3 protease; transcript Y; TY; CASP-5

## Reaction
Strict requirement for Asp at the P1 position. It has a preferred cleavage sequence of Tyr-Val-Ala-Asp! but also cleaves at Asp-Glu-Val-Asp!

## Comment
This enzyme is part of the family of inflammatory caspases, which also includes caspase-1 (EC 3.4.22.36) and caspase-4 (EC 3.4.22.57) in humans and caspase-11 (EC 3.4.22.64), caspase-12, caspase-13 and caspase-14 in mice. Contains a caspase-recruitment domain (CARD) in its N-terminal prodomain, which plays a role in procaspase activation [3,5,6]. The enzyme is able to cleave itself and the p30 caspase-1 precursor, but is very inefficient at generating mature interleukin-1beta (IL-1beta) from pro-IL-1beta [1,4]. Both this enzyme and caspase-4 can cleave pro-caspase-3 to release the small subunit (p12) but not the large subunit (p17) [3]. Unlike caspase-4, this enzyme can be induced by lipopolysaccharide [3]. Belongs in peptidase family C14.

## Orthologs
caspase 5 (CASP5, K04395): human CASP5

## History
EC 3.4.22.58 created 2007

## References
Faucheu C et al. Identification of a cysteine protease closely related to interleukin-1 beta-converting enzyme. Eur J Biochem 236:207-13 (1996) PMID:8617266
Kamada S et al. Caspase-4 and caspase-5, members of the ICE/CED-3 family of cysteine proteases, are CrmA-inhibitable proteases. Cell Death Differ 4:473-8 (1997) PMID:16465268
Lin XY et al. Expression analysis of the human caspase-1 subfamily reveals specific regulation of the CASP5 gene by lipopolysaccharide and interferon-gamma. J Biol Chem 275:39920-6 (2000) PMID:10986288
Fassy F et al. Enzymatic activity of two caspases related to interleukin-1beta-converting enzyme. Eur J Biochem 253:76-83 (1998) PMID:9578463
Martinon F and Tschopp J. Inflammatory caspases: linking an intracellular innate immune system to autoinflammatory diseases. Cell 117:561-74 (2004) PMID:15163405
Chang HY and Yang X. Proteases for cell suicide: functions and regulation of caspases. Microbiol Mol Biol Rev 64:821-46 (2000) PMID:11104820
